Lesiczka2024 - Genome-scale Metabolic Model Midichloria mitochondrii (BioModels MODEL2404170001): Methane metabolism
Organism: Candidatus Midichloria mitochondrii
5 reactions and 5 genes.
The model assigns no subsystems; reactions are grouped by the KEGG pathway of their KEGG reaction, so a group may be only a fragment of its pathway.

1. Enolase, EC 4.2.1.11
   D-Glycerate 2-phosphate ⇌ H2O + Phosphoenolpyruvate  (cytosol)
   Genes: Ir9_Mm_00103
   Rhea 10164, 10165; KEGG R00658; MetaNetX MNXR97932

2. Fructose-bisphosphate aldolase, EC 4.1.2.13
   D-Fructose 1,6-bisphosphate ⇌ Dihydroxyacetone phosphate + Glyceraldehyde 3-phosphate  (cytosol)
   Genes: Ir9_Mm_00695
   Rhea 14729, 14730; KEGG R01068; MetaNetX MNXR99459

3. Glycine hydroxymethyltransferase, reversible, EC 2.1.2.1
   L-Serine + 5,6,7,8-Tetrahydrofolate ⇌ Glycine + H2O + 5,10-Methylenetetrahydrofolate  (cytosol)
   Genes: Ir9_Mm_00364
   Rhea 15481, 15482; KEGG R00945; MetaNetX MNXR100142

4. Malate dehydrogenase, EC 1.1.1.299, 1.1.1.37
   L-Malate + Nicotinamide adenine dinucleotide ⇌ H+ + Nicotinamide adenine dinucleotide - reduced + Oxaloacetate  (cytosol)
   Genes: Ir9_Mm_01366
   Rhea 21432, 21433; KEGG R00342; MetaNetX MNXR101439

5. Phosphoglycerate mutase, EC 5.4.2.1, 5.4.2.11, 5.4.2.12
   D-Glycerate 2-phosphate ⇌ 3-Phospho-D-glycerate  (cytosol)
   Genes: Ir9_Mm_00958
   Rhea 15901, 15902; KEGG R01518; MetaNetX MNXR102547